ATP + CDP = ADP + CTP ( Pyrimidine Nucleotides and Nucleosides metabolism )

Organism: Homo sapiens
Source: INOH (Pathway Commons 12) MI0031351

Steps:

Step 1. Phosphorylation
Inputs: CDP + ATP
Outputs: CTP + ADP
Reversible.
Location: cell
Catalyst: NME4 | NME6 | NME2 | NME3 | NME7 | NME5 | NME1
Follows, from another pathway: ATP + CMP = ADP + CDP ( Pyrimidine Nucleotides and Nucleosides metabolism )

Members (7): NME1, NME2, NME3, NME4, NME5, NME6, NME7